serine/threonine-protein kinase Nek2
KEGG ortholog K20872
Symbol: NEK2
EC: 2.7.11.1

## Diseases
Retinitis pigmentosa (H00527)

## Functional classification
KEGG Orthology (KO) > Brite Hierarchies > Protein families: metabolism > Protein kinases
KEGG Orthology (KO) > Brite Hierarchies > Protein families: metabolism > Protein phosphatases and associated proteins
KEGG Orthology (KO) > Brite Hierarchies > Protein families: genetic information processing > Chromosome and associated proteins
Enzymes > 2. Transferases > 2.7  Transferring phosphorus-containing groups > 2.7.11  Protein-serine/threonine kinases > 2.7.11.1  non-specific serine/threonine protein kinase
Protein kinases > Serine/threonine kinases: Other > NEK family
Protein phosphatases and associated proteins > Protein serine/threonine phosphatases > Phosphoprotein phosphatases (PPPs) > Protein phosphatase-1 > PP1-interacting proteins (PIPs)
Chromosome and associated proteins > Eukaryotic type > Centromeric chromatin formation proteins > SAC (spindle assembly checkpoint) factors > Protein kinases

## Genes in model organisms
Homo sapiens (human): NEK2
Mus musculus (house mouse): Nek2
Drosophila melanogaster (fruit fly): Nek2
Saccharomyces cerevisiae (budding yeast): KIN3
Rattus norvegicus (rat): Nek2
Danio rerio (zebrafish): nek2
Schizosaccharomyces pombe (fission yeast): fin1

## Cross-references
COG: COG0515

## References
Schultz SJ et al. Cell cycle-dependent expression of Nek2, a novel human protein kinase related to the NIMA mitotic regulator of Aspergillus nidulans. Cell Growth Differ 5:625-35 (1994) PMID:7522034
